# IRF9+STAT1
Organism: Homo sapiens
Identifier: complex of P42224_Q00978

Regulation collected from pathway and interaction resources:
Signalling regulators without a cited paper, each activates IRF9+STAT1: JAK1, JAK2, JAK3, TYK2 [KEGG-MEDICUS]

Intercellular roles and location: intracellular